Regulated entity: 10-formyltetrahydrofolate(2-)
Type: small molecule
Organism: Homo sapiens
Identifier: CHEBI:57454

Curated causal relations that act on it:
MTHFD1 (C-1-tetrahydrofolate synthase, cytoplasmic) up-regulates the quantity of 10-formyltetrahydrofolate(2-) (small molecule) by chemical modification.
  Evidence (PMID 18767138; in vitro): Methylenetetrahydrofolate dehydrogenase)methenyltetrahydrofolate cyclohydrolase)formyltetrahydrofolate synthetase (MTHFD1) is a trifunctional enzyme that interconverts tetrahydrofolate (THF) derivatives for nucleotide synthesis. The Arg653Gln substitution is located in the synthetase domain, which catalyzes the magnesium adenosine triphosphate (MgATP)-dependent production of formylTHF from THF and formate

MTHFD2 (Bifunctional methylenetetrahydrofolate dehydrogenase/cyclohydrolase, mitochondrial) up-regulates the quantity of 10-formyltetrahydrofolate(2-) (small molecule) by chemical modification.
  Evidence (PMID 16100107; Homo sapiens): Magnesium and phosphate ions enable NAD binding to methylenetetrahydrofolate dehydrogenase-methenyltetrahydrofolate cyclohydrolase One of the enzymes in this pathway, the NAD-dependent methylenetetrahydrofolate dehydrogenase-methenyltetrahydrofolate cyclohydrolase (NMDMC),5 catalyzes the interconversion of 5,10-methylenetetrahydrofolate (methylene-THF) and 10-formyltetrahydrofolate (formyl-THF) in mammalian mitochondria.

MTHFD2L (Bifunctional methylenetetrahydrofolate dehydrogenase/cyclohydrolase 2, mitochondrial) up-regulates the quantity of 10-formyltetrahydrofolate(2-) (small molecule) by chemical modification.
  Evidence (PMID 21163947; Rattus norvegicus): Conversion of these 1-carbon units to formate requires several folate-interconverting enzymes in mitochondria. The enzyme(s) responsible for conversion of 5,10-methylene-tetrahydrofolate (CH(2)-THF) to 10-formyl-THF in adult mammalian mitochondria are currently unknown. A new mitochondrial CH(2)-THF dehydrogenase isozyme, encoded by the MTHFD2L gene, has now been identified.

(6R)-5,10-methenyltetrahydrofolate (small molecule) up-regulates the quantity of 10-formyltetrahydrofolate(2-) (small molecule) as its precursor.
  Evidence (PMID 18767138; Homo sapiens): Methylenetetrahydrofolate dehydrogenase)methenyltetrahydrofolate cyclohydrolase)formyltetrahydrofolate synthetase (MTHFD1) is a trifunctional enzyme that interconverts tetrahydrofolate (THF) derivatives for nucleotide synthesis. The Arg653Gln substitution is located in the synthetase domain, which catalyzes the magnesium adenosine triphosphate (MgATP)-dependent production of formylTHF from THF and formate

ATIC (Bifunctional purine biosynthesis protein ATIC) down-regulates the quantity of 10-formyltetrahydrofolate(2-) (small molecule) by chemical modification.
  Evidence (PMID 33179964; Homo sapiens): The last two steps in the pathway are catalyzed by the bifunctional AICAR transformylase/IMP cyclohydrolase (ATIC). The transformylase domain of the enzyme first catalyzes the conversion of AICAR to formylaminoimida zole-4-carboxamide ribonucleotide (FAICAR) using the N10-formyltetrahydrofolate. Then, the cyclohydrolase domain closes the purine ring to form IMP.

GART (Trifunctional purine biosynthetic protein adenosine-3) down-regulates the quantity of 10-formyltetrahydrofolate(2-) (small molecule) by chemical modification.
  Evidence (PMID 11381136; Homo sapiens): The third step is catalyzed by the enzyme glycinamide ribonucleotide transformylase (GAR Tfase). The two folate-requiring reactions, glycinamide ribonucleotide transformylase (GAR Tfase) and aminoimidazole ribonucleotide transformylase (AICAR Tfase), have attracted particular attention because some of the most successful anticancer drugs to date have been folate antimetabolites such as methotrexate (3). These two enzymes carry out similar chemistry in catalyzing the transfer of a formyl group from 10-formyltetrahydrofolate to the amino group of the substrates GAR and AICAR to form fGAR and fAICAR.